OptFlux repository model AraGEM: Phenylalanine, tyrosine and tryptophan biosynthesis Phenylalanine, tyrosine and tryptophan biosynthesis
Organism: Arabidopsis thaliana
1 reaction and 7 genes.

1. aspartate aminotransferase, cytoplasmic isozyme 2 / transaminase A (ASP4) (R00694_c), EC 2.6.1.1, 2.6.1.5, 2.6.1.57, 2.6.1.9
   L-Phenylalanine + 2-Oxoglutarate_c <-> Phenylpyruvate + L-Glutamate_c  (cytosol)
   Genes: ASP4 or HISN6B or ASP1 or ASP5 or ASP3 or ASP2 or TAT7